# tyrosine biosynthesis IV (PWY-6134)

Organism: Pseudomonas aeruginosa PAO1
Source: PAMDB

## Proteins
phenylalanine-4-hydroxylase phenylalanine 4-monooxygenase (phhA, PA0872)

## Metabolites
L-phenylalanine; oxygen; L-tyrosine; 4alpha-hydroxy-tetrahydrobiopterin